Secondary Insomnia
Organism: Homo sapiens
Source: DisGeNet, disease

Members (4):
ADORA2A, GABRB3, LMX1B, MEIS1